# Trichothiodystrophy
KEGG disease H00866
Category: Skin disease

Trichothiodystrophy (TTD) is a premature aging syndrome, with the hallmark feature of brittle hair and nails, ichthyosis, and progressive mental and physical retardation. Within photo-sensitive TTD, three TFIIH coding genes (ERCC2, ERCC3, and TTDA/GTF2H5) are implicated. Non-photosensitive trichothiodystrophy (TTDN) is characterized by short stature, intellectual impairment, sulfur-deficient brittle hair, and decreased male fertility but not cutaneous photosensitivity. Mutations in MPLKIP, RNF113A, and GTF2E2 have been reported.

## Genes
* (TTD1) ERCC2 (ERCC excision repair 2, TFIIH core complex helicase subunit)
* (TTD2) ERCC3 (ERCC excision repair 3, TFIIH core complex helicase subunit)
* (TTD3) GTF2H5 (general transcription factor IIH subunit 5)
* (TTD4) MPLKIP (M-phase specific PLK1 interacting protein)
* (TTD5) RNF113A (ring finger protein 113A)
* (TTD6) GTF2E2 (general transcription factor IIE subunit 2)
* (TTD7) TARS1 (threonyl-tRNA synthetase 1)
* (TTD8) AARS1 (alanyl-tRNA synthetase 1)
* (TTD9) MARS1 (methionyl-tRNA synthetase 1)

## Pathways
* Basal transcription factors (hsa03022)
* Nucleotide excision repair (hsa03420)

## Networks
* Nucleotide excision repair (nt06502)
* Spliceosome (nt06547)

## Parent group
* Disorders of nucleotide excision repair

## Classification
* Human diseases in ICD-11 classification > 14 Diseases of the skin > Genetic or developmental disorders affecting the skin > EC21  Genetic defects of hair or hair growth
* Pathway-based classification of diseases > Replication, repair and transcription > nt06502  Nucleotide excision repair
* Pathway-based classification of diseases > Replication, repair and transcription > nt06547  Spliceosome

## Cross-references
* ICD-11: EC21.1
* MeSH: D054463
* OMIM: 601675 616390 616395 234050 300953 616943 618546 619691 619692

## References
* Takayama K et al. DNA repair characteristics and mutations in the ERCC2 DNA repair and transcription gene in a trichothiodystrophy patient. PMID:9195225 [ERCC2]
* Weeda G et al. A mutation in the XPB/ERCC3 DNA repair transcription gene, associated with trichothiodystrophy. Am J Hum Genet 60:320-9 (1997) PMID:9012405 [ERCC3]
* Giglia-Mari G et al. A new, tenth subunit of TFIIH is responsible for the DNA repair syndrome trichothiodystrophy group A. Nat Genet 36:714-9 (2004) PMID:15220921 [GTF2H5]
* Nakabayashi K et al. Identification of C7orf11 (TTDN1) gene mutations and genetic heterogeneity in nonphotosensitive trichothiodystrophy. Am J Hum Genet 76:510-6 (2005) PMID:15645389 [MPLKIP]
* Corbett MA et al. A novel X-linked trichothiodystrophy associated with a nonsense mutation in RNF113A. J Med Genet 52:269-74 (2015) PMID:25612912 [RNF113A]
* Kuschal C et al. GTF2E2 Mutations Destabilize the General Transcription Factor Complex TFIIE in Individuals with DNA Repair-Proficient Trichothiodystrophy. Am J Hum Genet 98:627-42 (2016) PMID:26996949 [GTF2E2]
* Theil AF et al. Bi-allelic TARS Mutations Are Associated with Brittle Hair Phenotype. Am J Hum Genet 105:434-440 (2019) PMID:31374204 [TARS1]
* Botta E et al. Protein instability associated with AARS1 and MARS1 mutations causes trichothiodystrophy. Hum Mol Genet 30:1711-1720 (2021) PMID:33909043 [AARS1 MARS1]
